# pre-mRNA-processing factor 8
KEGG ortholog K12856
Symbol: PRPF8, PRP8

Pathways:
  Spliceosome (map03040)

Diseases:
  Retinitis pigmentosa (H00527)

Functional classification:
  KEGG Orthology (KO) > Brite Hierarchies > Protein families: genetic information processing > Spliceosome
  Spliceosome > Complex B > U4/U6.U5 tri-snRNP components > U5 snRNP specific factors
  Spliceosome > Complex C > U4/U6.U5 tri-snRNP components > U5 SnRNP specific factors

Genes in model organisms:
  Homo sapiens (human): PRPF8
  Mus musculus (house mouse): Prpf8
  Drosophila melanogaster (fruit fly): Prp8
  Caenorhabditis elegans (nematode): prp-8
  Saccharomyces cerevisiae (budding yeast): PRP8
  Arabidopsis thaliana (thale cress): SUS2, AT4G38780
  Rattus norvegicus (rat): Prpf8
  Danio rerio (zebrafish): prpf8
  Schizosaccharomyces pombe (fission yeast): spp42
  Oryza sativa japonica (Japanese rice): 4337900, 4340248

References:
  Yang K et al. Crystal structure of the beta-finger domain of Prp8 reveals analogy to ribosomal proteins. Proc Natl Acad Sci U S A 105:13817-22 (2008) doi:10.1073/pnas.0805960105
